MNXR155724: Delta-12 desaturase

Reaction: Linoleoyl-ACP (n-C18 2ACP) + NADP(+) + 2 H2O = Cis-octadec-9-enoyl-[acyl-carrier protein] (n-C18 1) + O2 + NADPH
Not balanced or not checked.

The same reaction in each source database:
- BiGG DES2_12 (Delta-12 desaturase): 2 H2O H2O + Nicotinamide adenine dinucleotide phosphate + Linoleoyl-ACP (n-C18 2ACP) = H+ + Nicotinamide adenine dinucleotide phosphate - reduced + O2 O2 + Cis-octadec-9-enoyl-[acyl-carrier protein] (n-C18 1)
